Organism: Methanococcus maripaludis (strain C6 / ATCC BAA-1332)

Sub-pathway: cyclic 2,3-diphosphoglycerate from 2-phospho-D-glycerate
Step 1 of 2: 2-phosphoglycerate kinase, gene pgk2 (MmarC6_1242), UniProt A9A9N2, EC 2.7.2.16
  (2R)-2-phosphoglycerate + ATP = (2R)-2,3-bisphosphoglycerate + ADP + H(+) [RHEA:42408]
  Cofactors: a divalent metal cation
  Evidence for the pathway: by sequence model

Pathway: cyclic 2,3-diphosphoglycerate biosynthesis (thermoadapter biosynthesis) in Methanococcus maripaludis (strain C6 / ATCC BAA-1332).
